Organism: Homo sapiens

Regulation collected from pathway and interaction resources:
1. AR (Androgen receptor) regulates transcription of [this gene product] [HTRIdb; PMID 20610535]
2. FOXP3 (Forkhead box protein P3) regulates transcription of [this gene product] [HTRIdb; PMID 20554955]

Intercellular roles and location: intracellular, transmembrane, transmembrane predicted

Target: AVL9
Identifier: Q8NBF6
Protein name: Late secretory pathway protein AVL9 homolog